A pathway in Homo sapiens.

Steps of the pathway (the order is not curated; it follows the arrows of the diagram):
1. Serine + Palmityl-CoA => 3-ketosphinganine (catalysed by (SPT2 (SPTLC2), SPT3 (SPTLC3), SPT1 (SPTLC1)))
2. 3-ketosphinganine -> Sphinganine (catalysed by FVT1 (KDSR))
3. Sphinganine => Sa 1-phosphate (catalysed by (SPHK2, SPHK1))
4. Sphinganine + (CoA(16:0), CoA(18:0), CoA(20:0), CoA(22:0), CoA(24:0), CoA(24:1), CoA(26:0), CoA(26:1)) => Dihydroceramide (inhibited by Fumonisins B1)
5. Sa 1-phosphate => C16:0-al
6. Sa 1-phosphate -> Ethanolamine phosphate (catalysed by SGPL1)
7. Sa 1-phosphate => Sphinganine (catalysed by (SGPP2, PPAP2A (PLPP1)))
8. Dihydroceramide => Sphinganine (catalysed by (ASAH2, ASAH1, ACER1))
9. Dihydroceramide => Dihydrosphingosine (catalysed by CDase; PMID 18216770)
10. Dihydroceramide => Ceramides (catalysed by (DEGS2, DEGS1, Dihydroceramide desaturase))
11. Dihydroceramide => DHCer1P (catalysed by CERK)
12. Dihydroceramide => DHGalCer (catalysed by GalCer synthase (UGT8))
13. Dihydroceramide => DHGlcCer (catalysed by GlcCer synthase (UGCG), CERT (CERT1))
14. Dihydroceramide -> DHSM (catalysed by (SMS1 (SGMS1), SMS2 (SGMS2)), CERT (CERT1))
15. Dihydrosphingosine => Dihydroceramide (catalysed by (DH)Cer synthases (CerS1 (SERINC1), CerS6, CerS5, CerS4, CerS3, CerS2); PMID 18216770)
16. Ceramides => Sphingosine (catalysed by (ACER1, ASAH1, ASAH2))
17. Ceramides => Cer1P (catalysed by CERK)
18. Ceramides => GalCer (catalysed by GalCer synthase (UGT8), CERT (CERT1))
19. Ceramides => GlcCer (catalysed by GlcCer synthase (UGCG))
20. Ceramides => Sphingomyelin (catalysed by CERT (CERT1), (SMS2 (SGMS2), SMS1 (SGMS1)))
21. Sphingosine => Sphingosine 1-phosphate (catalysed by (SPHK2, SPHK1))
22. Sphingosine => Ceramides (catalysed by (DH)Cer synthases (CerS1 (SERINC1), CerS6, CerS5, CerS4, CerS3, CerS2))
23. Sphingosine 1-phosphate => C16:1-al (catalysed by S1P lyase)
24. Sphingosine 1-phosphate => Ethanolamine phosphate (catalysed by SoP lyase1)
25. Sphingosine 1-phosphate => Sphingosine (catalysed by (PPAP2A (PLPP1), SGPP2))
26. Cer1P => Ceramides (catalysed by (PP1 (PPP1CA), Phosphatase, PP2A (PPP2CA)))
27. GalCer => Sulfatide (catalysed by GAL3ST1)
28. GlcCer => Ceramides (catalysed by (GBA (GBA1), Glucosylceramidase, GBA2))
29. GlcCer => Lactosylceramide (catalysed by B4GALT6)
30. Sphingomyelin => Ceramides (catalysed by (SGMS2, SGMS1))
31. DHGalCer => DHST (catalysed by GAL3ST1)
32. DHGlcCer => DHLacCer (catalysed by B4GALT6)
33. DHSM -> Dihydroceramide (catalysed by (SGMS2, SGMS1))
34. 3-ketodihydroshpingosine => Dihydrosphingosine (catalysed by KDSR)

Gene products (30): SERINC1, ASAH2, CERS6, SGPP2, CERS5, SGMS1, CERS4, SPTLC2, GAL3ST1, PPP1CA, KDSR, SPTLC3, CERT1, B4GALT6, ACER1, ASAH1, CERK, SPHK2, CERS3, PLPP1, CERS2, SPHK1, SGMS2, SPTLC1, PPP2CA, GBA1, GBA2, UGT8, UGCG, SGPL1

Small molecules: Palmityl-CoA, C16:1-al, DHST, Sphinganine, Sphingosine, Dihydroceramide, Ceramides, DHCer1P, DHLacCer, 3-ketodihydroshpingosine, Ethanolamine phosphate, Fumonisins B1, DHSM, DHGlcCer, Sa 1-phosphate, 3-ketosphinganine, Serine, C16:0-al, Dihydrosphingosine, DHGalCer, Sphingosine 1-phosphate, Cer1P, GalCer, Sphingomyelin, GlcCer, Lactosylceramide, Sulfatide, DEGS2, DEGS1, Dihydroceramide desaturase, CoA(16:0), CoA(18:0), CoA(20:0), CoA(22:0), CoA(24:0), CoA(24:1), CoA(26:0), CoA(26:1)

This is the pathway: Sphingolipid pathway
Homo sapiens pathway, WikiPathways WP1422
Classified as: sphingolipid metabolic pathway

The sphingolipid metabolites and genes (with the gene abbreviations shown in boxes, or enzyme names where gene names are ambiguous) are given for the condensation of serine and palmitoyl-CoA to form 3-ketosphinganine (3-ketoSa) by serine palmitoyltransferase, which is reduced to sphinganine (Sa), acylated to dihydroceramides, DHCer, by (DH)Cer synthases, and incorporated into more complex DH-sphingolipids (the 1-phosphate, DHCerP, sphingomyelins, DHSM, glucosylceramides, DHGlcCer, galactosylceramides, DHGalCer, lactosylceramides, DHLacCer, and sulfatides, or desaturated to Cer followed by headgroup addition. Also included are a number of the catabolic genes, e.g., sphingomyelinases, SMases, ceramidases, ASAH, sphingosine kinases, for the formation of sphinganine 1-phosphate (Sa1P) and sphingosine 1-phosphate (So1P), and phosphatases for the reverse reaction and the lyase that cleaves sphingoid base 1-phosphates to ethanolamine phosphate (EP), hexadecanal (C16:0al) and hexadecenal (C16:1al).

This pathway has been updated with information from Lipidmaps>Sphingolipids. Metabolites and proteins from this pathway are coloured orange and have a rounded rectangle shape (where an oval shape indicates that the node only occurs in the LipidMaps pathway). Reactions occurring in the lipidmaps pathways are coloured orange (where a dashed line indicates that the reaction only occurs in the LipidMaps pathway).

Notes on components:
- ASAH2: (dihydro)ceramide synthases
- DHST: Where does this abbreviation stand for? dihydrosterigmatocystin?!
- PP1 (PPP1CA): protein phosphatase 1 (PP1)
- Phosphatase: protein-serine/threonine phosphatase
- DHCer1P: C16 Dihydroceramide-1-Phosphate
- DHLacCer: C16 DihydroLactosylceramide
- KDSR: 3-ketodihydrosphingosine reductase
- ACER1: (dihydro)ceramide synthases. ASAH3 is old name of ACER1
- DHSM: dihydrosphingomyelin
- ASAH1: (dihydro)ceramide synthases
- DHGlcCer: C16 Dihydro-Glucosyl- ceramide
- Sa 1-phosphate: sphinganine-1-phosphate
- S1P lyase: sphingosine-1-phosphate (S1P) lyase
- DHGalCer: C16 Dihydro-GalactoCerebroside
- GlcCer: Glucosylceramide
- PP2A (PPP2CA): protein phosphatase 2A (PP2A)
- GBA (GBA1): protein phosphatase 1 (PP1)
- Glucosylceramidase: Glucosylceramidase
- GBA2: protein phosphatase 2A (PP2A)
- GlcCer synthase (UGCG): glucosylceramide synthase (GCS)
- SGMS2: Sphingomyelin synthase 2
- SGMS1: Sphingomyelin synthase 1
- SGPL1: sphinganine-1-phosphate
References:
- Merrill AH Jr et al. (2007) (Glyco)sphingolipidology: an amazing challenge and opportunity for systems biology. Trends Biochem Sci. PMID 17928229
- Hannun YA et al. (2008) Principles of bioactive lipid signalling: lessons from sphingolipids. Nature reviews Molecular cell biology. PMID 18216770
- Merrill AH Jr et al. (2009) Sphingolipidomics: a valuable tool for understanding the roles of sphingolipids in biology and disease. J Lipid Res. PMID 19029065